Subunit: Q6MZV7
Organism: Homo sapiens

Complexes listed under this subunit:
Q6MZV7 x2 [PDB; PDB:7lf9, PDB:7rho, PDB:7lfn, PDB:8f8w, PDB:6chf, PDB:5nsc, PDB:5vme, PDB:6cjx]